Caption: The hypothesis of inhibitory signaling of sesamol in platelet activation. Collagen binds to its receptors, and then activates both the PLCγ2-DAG-PKC and NF-κB pathways. Activated phospholipase Cγ2 (PLCγ2) catalyses phosphatidylinositol 4,5-bisphosphate (PI4,5-P2) into 1,2-diacylglycerol (DAG) and inositol 1,4,5-trisphosphate (IP3). DAG activates protein kinase C (PKC), followed by phosphorylation of a 47-kDa protein (p47). IP3 induces the release of Ca2+ from the dense tubular system (DTS). On the other hand, IKKβ activates NF-κB signaling including IκBα degradation and p65 phosphorylation, which further activates the PLCγ2-PKC pathway. Sesamol can activate cyclic AMP-protein kinase A (PKA), followed by inhibition of both the PLCγ2 and NF-κB cascade (i.e., IKKβ), and finally inhibits platelet activation.
Paper: A novel role of sesamol in inhibiting NF-κB-mediated signaling in platelet activation. Chao-Chien Chang, et al. J Biomed Sci. 2011;18(1):93-93. PMC3258208, F5
Pathway figure: Hypothesis of inhibitory signaling of sesamol in platelet activation
